Relations of Homo sapiens CHCHD2 in PhosphoSitePlus, through Pathway Commons

CHCHD2 has its phosphorylation controlled by ABL1 [PMID 27913209, 29540477, 33257573].